MNXR158621: Medium-Chain Acyl Coenzyme A Dehydrogenase

Reaction: eicosanoyl-CoA (MNXM1103962) + FAD (MNXM1364149) = FADH2 (MNXM1105762) + (2E)-eicosenoyl-CoA (MNXM163905) + 2 H(+) (MNXM1)
Mass and charge balanced.

The same reaction in each source database:
- BiGG HMR_3111 (Medium-Chain Acyl Coenzyme A Dehydrogenase): Flavin adenine dinucleotide reduced + Trans-eicos-2-enoyl-CoA = Flavin adenine dinucleotide oxidized + Arachidyl coenzyme A
- Rhea 40847: eicosanoyl-CoA + FAD + H(+) = (2E)-eicosenoyl-CoA + FADH2
- VMH HMR_3111: Flavin adenine dinucleotide oxidized + arachidyl coenzyme A => Flavin adenine dinucleotide reduced + trans-eicos-2-enoyl-CoA
